Tyrosinemia, Transient, of the Newborn
Source: PathBank, through Pathway Commons. Organism: Homo sapiens.
Genes (18): ADH1A, ALDH3A1, AOC1, COMT, DBH, DCT, DDC, FAH, GOT1, GSTZ1, HAAO, HGD, HPD, MAOA, MIF, PNMT, TAT, TYR
Small molecules (52): (3,4-dihydroxyphenyl)acetic acid; (4-hydroxy-3-methoxyphenyl)acetaldehyde; (R)-adrenaline; (R)-noradrenaline; 2-hydroxy-3-(4-hydroxyphenyl)prop-2-enoic acid; 2-oxoglutaric acid; 3,4-dihydroxymandelaldehyde; 3,4-dihydroxymandelic acid; 3,4-dihydroxyphenylacetaldehyde; 3,4-dihydroxyphenylethyleneglycol; 3-Methoxytyramine; 3-methoxy-4-hydroxyphenylglycolaldehyde; 4-fumarylacetoacetic acid; 4-hydroxyphenylacetic acid; 4-hydroxyphenylpyruvic acid; 4-maleylacetoacetic acid; 4a-hydroxytetrahydrobiopterin; 5,6,7,8-tetrahydrobiopterin; 5,6-dihydroxyindole; 5,6-dihydroxyindole-2-carboxylic acid; L-ascorbic acid; L-aspartic acid; L-dopa; L-dopachrome; L-dopaquinone; L-glutamic acid; L-tyrosine; Melanin; N(2)-[4-(indol-3-yl)butanoyl]-L-glutamine; S-adenosyl-L-homocysteine; S-adenosyl-L-methionine; Thuringione; Vanillylmandelic acid; Vanylglycol; acetoacetic acid; ammonia; carbon dioxide; catechol; dehydroascorbic acid; dioxygen; dopamine; fumaric acid; guaiacol; homogentisic acid; homovanillic acid; hydrogen peroxide; indole-5,6-quinone; leucodopachrome; methylamine; oxaloacetic acid; tyramine; water
The pairs below are inferred automatically from reactions and complexes. Any citations are for those, not for the pair itself.

Binary relations derived from the pathway's reactions:
- Each of ADH1A, HAAO catalyses a step that precedes the step catalysed by COMT.
- ALDH3A1 catalyses a step that precedes the step catalysed by COMT [PMID 1847521, 2071588, 11306106].
- AOC1 catalyses a step that precedes the step catalysed by ALDH3A1 [PMID 2071588, 8920635, 9653080, 10344773, 11306106, 12072962 and 1 more].
- COMT catalyses a step that precedes the step catalysed by MAOA [PMID 1847521, 3996536, 4398930, 7057187, 8515683, 8920635 and 8 more].
- DBH catalyses a step that precedes the step catalysed by COMT [PMID 567644, 14416204, 17880176]; MAOA [PMID 567644, 8920635, 9653080, 11812236, 14416204, 15035803]; PNMT [PMID 567644, 11900856, 13863458, 14416204].
- DCT catalyses a step that precedes the step catalysed by TYR [PMID 11171088].
- DDC catalyses a step that precedes the step catalysed by AOC1; DBH [PMID 567644, 4091266, 14416204]; MAOA [PMID 1540578, 2590185, 2764901, 4091266, 6408492, 8211186 and 3 more].
- GOT1 catalyses a step that precedes the step catalysed by TAT [PMID 6128088, 7460273, 7999802, 27827456].
- GSTZ1 catalyses a step that precedes the step catalysed by FAH [PMID 1998338, 2195095, 5027618, 8364576, 9396740, 10373324 and 5 more].
- HGD catalyses a step that precedes the step catalysed by GSTZ1 [PMID 8782815, 9396740, 10373324, 10876237, 11327815, 12852784 and 4 more].
- HPD catalyses a step that precedes the step catalysed by HGD [PMID 3037254, 5487549, 8782815, 9728330, 10876237, 10942115 and 8 more].
- MAOA catalyses a step that precedes the step catalysed by ADH1A [PMID 3466164, 8920635, 9653080, 15035803]; ALDH3A1 [PMID 2071588, 3753983, 4156831, 6422947, 8255365, 8920635 and 9 more].
- PNMT catalyses a step that precedes the step catalysed by COMT [PMID 11900856, 13863458, 17880176]; MAOA [PMID 8920635, 9653080, 15035803].
- TAT catalyses a step that precedes the step catalysed by DDC, MIF; GOT1 [PMID 6128088, 7460273, 7999802, 27827456]; HPD [PMID 3037254, 5487549, 6128088, 7999802, 9728330, 10942115 and 7 more].
- TYR catalyses a step that precedes the step catalysed by DBH.
- Each of 3,4-dihydroxyphenylethyleneglycol, 3,4-dihydroxymandelic acid, (3,4-dihydroxyphenyl)acetic acid is consumed under control of COMT [PMID 11160877].
- Each of Thuringione, N(2)-[4-(indol-3-yl)butanoyl]-L-glutamine, 3-Methoxytyramine is consumed under control of MAOA.
- 5,6,7,8-tetrahydrobiopterin is consumed under control of DDC.
- Each of water, 4-fumarylacetoacetic acid is consumed under control of FAH.
- dioxygen is consumed under control of DBH, HGD, HPD.
- S-adenosyl-L-methionine is consumed under control of PNMT.
- tyramine is consumed under control of AOC1, TYR; MAOA [PMID 10647887, 21405131].
- L-dopa is consumed under control of DDC; TYR [PMID 5294951, 23053666].
- L-dopachrome is consumed under control of DCT, TYR.
- 4-hydroxyphenylpyruvic acid is consumed under control of HPD, MIF, TAT.
- L-glutamic acid is consumed under control of TAT.
- L-aspartic acid is consumed under control of GOT1.
- L-tyrosine is consumed under control of DDC; TAT [PMID 1973834].
- dopamine is consumed under control of COMT [PMID 11160877]; DBH; MAOA [PMID 26721607].
- (R)-noradrenaline is consumed under control of COMT [PMID 11160877]; MAOA [PMID 10647887, 18361446, 21405131]; PNMT.
- 5,6-dihydroxyindole-2-carboxylic acid is consumed under control of TYR.
- 5,6-dihydroxyindole is consumed under control of TYR [PMID 1429711, 3089298, 7813420, 9758418, 16965273, 17083485 and 2 more].
- 3,4-dihydroxymandelaldehyde is consumed under control of ADH1A [PMID 3466164]; ALDH3A1 [PMID 10424772, 12616643].
- 3-methoxy-4-hydroxyphenylglycolaldehyde is consumed under control of ALDH3A1.
- 3,4-dihydroxyphenylacetaldehyde is consumed under control of HAAO.
- (4-hydroxy-3-methoxyphenyl)acetaldehyde is consumed under control of ALDH3A1 [PMID 6422947, 9732974].
- guaiacol is consumed under control of COMT.
- (R)-adrenaline is consumed under control of COMT [PMID 10064789, 11160877]; MAOA.
- L-ascorbic acid is consumed under control of DBH.
- 2-oxoglutaric acid is consumed under control of GOT1, TAT.
- homogentisic acid is consumed under control of HGD.
- 4-maleylacetoacetic acid is consumed under control of GSTZ1.
- 3,4-dihydroxyphenylethyleneglycol is used to produce Vanylglycol, catechol.
- Each of Thuringione, N(2)-[4-(indol-3-yl)butanoyl]-L-glutamine is used to produce 3-methoxy-4-hydroxyphenylglycolaldehyde, ammonia, hydrogen peroxide.
- 5,6,7,8-tetrahydrobiopterin is used to produce 4a-hydroxytetrahydrobiopterin [PMID 2575455, 8101641, 8889590, 9450897, 9642259, 9920892 and 5 more]; dopamine.
- Each of water, 4-fumarylacetoacetic acid is used to produce acetoacetic acid, fumaric acid.
- dioxygen is used to produce (R)-noradrenaline, 4-maleylacetoacetic acid, carbon dioxide, dehydroascorbic acid, homogentisic acid, water.
- S-adenosyl-L-methionine is used to produce S-adenosyl-L-homocysteine [PMID 1528988, 1594447, 1847521, 1965190, 2001229, 2403362 and 29 more]; (R)-adrenaline.
- tyramine is used to produce (4-hydroxy-3-methoxyphenyl)acetaldehyde, L-dopa, dopamine; ammonia, hydrogen peroxide [PMID 4016087, 17400359, 19588076].
- L-dopa is used to produce 4a-hydroxytetrahydrobiopterin, dopamine; L-dopaquinone [PMID 5294951, 10903891].
- L-dopachrome is used to produce 5,6-dihydroxyindole, 5,6-dihydroxyindole-2-carboxylic acid.
- 4-hydroxyphenylpyruvic acid is used to produce 2-hydroxy-3-(4-hydroxyphenyl)prop-2-enoic acid, 2-oxoglutaric acid, L-tyrosine, carbon dioxide, homogentisic acid.
- L-glutamic acid is used to produce 2-oxoglutaric acid, L-tyrosine.
- L-dopaquinone is used to produce leucodopachrome [PMID 5294951, 16743827, 18435614, 18920770].
- L-aspartic acid is used to produce L-glutamic acid, oxaloacetic acid.
- L-tyrosine is used to produce 4-hydroxyphenylpyruvic acid, L-glutamic acid, tyramine.
- dopamine is used to produce (R)-noradrenaline, 3,4-dihydroxyphenylacetaldehyde, 3-Methoxytyramine, ammonia, catechol, dehydroascorbic acid, hydrogen peroxide, water.
- (R)-noradrenaline is used to produce (R)-adrenaline, 3,4-dihydroxymandelaldehyde, S-adenosyl-L-homocysteine, Thuringione, ammonia, catechol, hydrogen peroxide.
- Each of 5,6-dihydroxyindole-2-carboxylic acid, indole-5,6-quinone is used to produce Melanin.
- 5,6-dihydroxyindole is used to produce indole-5,6-quinone.
- 3,4-dihydroxymandelic acid is used to produce Vanillylmandelic acid, catechol.
- 3,4-dihydroxymandelaldehyde is used to produce 3,4-dihydroxyphenylethyleneglycol [PMID 3466164]; 3,4-dihydroxymandelic acid [PMID 3466164, 10424772, 11790142, 11958479, 12604221, 12616643].
- 3-methoxy-4-hydroxyphenylglycolaldehyde is used to produce Vanillylmandelic acid.
- 3,4-dihydroxyphenylacetaldehyde is used to produce (3,4-dihydroxyphenyl)acetic acid.
- (4-hydroxy-3-methoxyphenyl)acetaldehyde is used to produce 4-hydroxyphenylacetic acid; homovanillic acid [PMID 1898068, 6422947, 9732974, 17379813, 18621017].
- guaiacol is used to produce 3-Methoxytyramine, N(2)-[4-(indol-3-yl)butanoyl]-L-glutamine, Thuringione, Vanillylmandelic acid, Vanylglycol, catechol, homovanillic acid.
- (R)-adrenaline is used to produce 3,4-dihydroxymandelaldehyde, N(2)-[4-(indol-3-yl)butanoyl]-L-glutamine, catechol, hydrogen peroxide, methylamine.
- L-ascorbic acid is used to produce (R)-noradrenaline, dehydroascorbic acid, water.
- 2-oxoglutaric acid is used to produce 4-hydroxyphenylpyruvic acid, L-glutamic acid, oxaloacetic acid.
- (3,4-dihydroxyphenyl)acetic acid is used to produce catechol, homovanillic acid.
- homogentisic acid is used to produce 4-maleylacetoacetic acid.
- 4-maleylacetoacetic acid is used to produce 4-fumarylacetoacetic acid.
- leucodopachrome is used to produce L-dopachrome.
- 3-Methoxytyramine is used to produce (4-hydroxy-3-methoxyphenyl)acetaldehyde, ammonia, hydrogen peroxide.
- ADH1A controls production of 3,4-dihydroxyphenylethyleneglycol [PMID 3466164].
- ALDH3A1 controls production of 4-hydroxyphenylacetic acid, Vanillylmandelic acid; 3,4-dihydroxymandelic acid [PMID 10424772, 12616643]; homovanillic acid [PMID 6422947, 9732974].
- AOC1 controls production of ammonia [PMID 19764817]; hydrogen peroxide [PMID 2051998, 3111885, 7040832, 8144586, 8920635, 9119395 and 11 more]; (4-hydroxy-3-methoxyphenyl)acetaldehyde.
- COMT controls production of 3-Methoxytyramine, N(2)-[4-(indol-3-yl)butanoyl]-L-glutamine, Thuringione, Vanillylmandelic acid, Vanylglycol, catechol; homovanillic acid [PMID 1847521, 13416264].
- DBH controls production of (R)-noradrenaline, dehydroascorbic acid, water.
- DCT controls production of 5,6-dihydroxyindole-2-carboxylic acid.
- DDC controls production of 4a-hydroxytetrahydrobiopterin, dopamine, tyramine.
- FAH controls production of acetoacetic acid, fumaric acid.
- GOT1 controls production of L-glutamic acid, oxaloacetic acid.
- GSTZ1 controls production of 4-fumarylacetoacetic acid.
- HAAO controls production of (3,4-dihydroxyphenyl)acetic acid.
- HGD controls production of 4-maleylacetoacetic acid.
- HPD controls production of carbon dioxide, homogentisic acid.
- MAOA controls production of ammonia [PMID 4398930, 6408492, 8211186, 8515683]; hydrogen peroxide [PMID 2764901, 3996536, 4156831, 4398930, 6408492, 8211186 and 12 more]; methylamine; 3,4-dihydroxymandelaldehyde [PMID 8211186, 8920635, 9653080, 15035803]; 3-methoxy-4-hydroxyphenylglycolaldehyde [PMID 3996536, 8920635, 9653080, 15035803]; 3,4-dihydroxyphenylacetaldehyde [PMID 8920635, 9653080, 11812236, 15035803]; (4-hydroxy-3-methoxyphenyl)acetaldehyde [PMID 10867119].
- MIF controls production of 2-hydroxy-3-(4-hydroxyphenyl)prop-2-enoic acid.
- PNMT controls production of (R)-adrenaline, S-adenosyl-L-homocysteine.
- TAT controls production of 2-oxoglutaric acid, 4-hydroxyphenylpyruvic acid, L-glutamic acid; L-tyrosine [PMID 1973834].
- TYR controls production of L-dopa [PMID 5294951]; L-dopaquinone [PMID 4853153, 5294951, 6766744, 9770375, 11812790, 12028586 and 4 more]; 5,6-dihydroxyindole, Melanin, dopamine, indole-5,6-quinone.
- Each of 3,4-dihydroxyphenylethyleneglycol, (R)-noradrenaline, 3,4-dihydroxymandelic acid reacts with guaiacol.
- 5,6,7,8-tetrahydrobiopterin reacts with L-dopa.
- water reacts with 4-fumarylacetoacetic acid.
- dioxygen reacts with 4-hydroxyphenylpyruvic acid, L-ascorbic acid, dopamine, homogentisic acid.
- S-adenosyl-L-methionine reacts with (R)-noradrenaline.
- 4-hydroxyphenylpyruvic acid reacts with L-glutamic acid.
- Each of L-aspartic acid, L-tyrosine reacts with 2-oxoglutaric acid.
- dopamine reacts with L-ascorbic acid, guaiacol.
- guaiacol reacts with (3,4-dihydroxyphenyl)acetic acid, (R)-adrenaline.